Organism: Homo sapiens

Transport
Water: Cytosol => Extracellular Space; transporter in Kidney, Basal Cell Membrane
Water: Extracellular Space => Cytosol; transporter in Apical cell membrane

Function
Forms a water-specific channel that provides the plasma membranes of renal collecting duct with high permeability to water, thereby permitting water to move in the direction of an osmotic gradient

Enzyme or complex: Aquaporin-2 (AQP2, UniProt P41181)